MNXR156003: reaction in the MetaNetX namespace

Reaction: 1,2-Diacyl-sn-glycerol dioctadecanoyl + ATP = 1,2-dioctadecanoyl-sn-glycerol 3-phosphate + ADP
Not balanced or not checked.
Compounds:
- 1,2-Diacyl-sn-glycerol dioctadecanoyl (MNXM1092849; biggM:dgdi12octdec)
- ATP (MNXM3; chebi:30616), C10H12N5O13P3, charge -4, SMILES NC1=NC=NC2=C1N=CN2[C@@H]1O[C@H](COP(=O)([O-])OP(=O)([O-])OP(=O)([O-])[O-])[C@@H](O)[C@H]1O
- 1,2-dioctadecanoyl-sn-glycerol 3-phosphate (MNXM1092882; biggM:di12octdecg3p)
- ADP (MNXM40333; chebi:456216), C10H12N5O10P2, charge -3, SMILES NC1=NC=NC2=C1N=CN2[C@@H]1O[C@H](COP(=O)([O-])OP(=O)([O-])[O-])[C@@H](O)[C@H]1O

The same reaction in each source database:
- BiGG DOPH: ATP C10H12N5O13P3 + 1,2-Diacyl-sn-glycerol dioctadecanoyl = ADP C10H12N5O10P2 + 1,2-dioctadecanoyl-sn-glycerol 3-phosphate
